NMN(-) (Homo sapiens): relations recorded in HumanCyc
The pairs below are inferred automatically from reactions and complexes. Any citations are for those, not for the pair itself.

NMN(-) is used to produce N-ribosylnicotinamide [PMID 1637327, 2129526, 21933152].